Pathway figure: Metagenome-Assembled Genomes From Pyropia haitanensis Microbiome Provide Insights Into the Potential Metabolic Functions to the Seaweed
Paper: Metagenome-Assembled Genomes From Pyropia haitanensis Microbiome Provide Insights Into the Potential Metabolic Functions to the Seaweed. Junhao Wang, et al. Front Microbiol. 2022;13:857901. PMC8984609, F5

Caption: Identification of the sulfur metabolism pathway. Adapted from KEGG (https://www.kegg.jp/pathway/map00920). Solid black circles indicate chemical compounds. Squares indicate gene names. The red fonts in the square indicates the names of genes identified in the MAGs, and the black fonts indicates genes that were not identified. The arrow indicates the direction of the reaction pathway.
